Pathway: tRNA-queuosine biosynthesis
Organism: Haemophilus influenzae (strain PittGG)

Class: tRNA modification

Member: S-adenosylmethionine:tRNA ribosyltransferase-isomerase, gene queA (CGSHiGG_03855), UniProt A5UG48, EC 2.4.99.17
  7-aminomethyl-7-carbaguanosine(34) in tRNA + S-adenosyl-L-methionine = epoxyqueuosine(34) in tRNA + adenine + L-methionine + 2 H(+) [RHEA:32155]
  Location: Cytoplasm
  Function: Transfers and isomerizes the ribose moiety from AdoMet to the 7-aminomethyl group of 7-deazaguanine (preQ1-tRNA) to give epoxyqueuosine (oQ-tRNA).
  Evidence for the pathway: by sequence model
Member: NADPH-dependent 7-cyano-7-deazaguanine reductase, gene queF (CGSHiGG_01500), UniProt A5UF26, EC 1.7.1.13
  7-aminomethyl-7-carbaguanine + 2 NADP(+) = 7-cyano-7-carbaguanine + 2 NADPH + 3 H(+) [RHEA:13409]
  Location: Cytoplasm
  Evidence for the pathway: by sequence model
Member: Queuine tRNA-ribosyltransferase, gene tgt (CGSHiGG_03850), UniProt A5UG47, EC 2.4.2.29
  7-aminomethyl-7-carbaguanine + guanosine(34) in tRNA = 7-aminomethyl-7-carbaguanosine(34) in tRNA + guanine [RHEA:24104]
  Cofactors: Zn(2+)
  Evidence for the pathway: by sequence model
